Organism: Homo sapiens
Source: CollecTRI2
Regulator class: candidate transcription cofactor
Content: signed links from curated resources and from text mining of abstracts (ExTRI2); counts in brackets are statements of an increase or a decrease

Activated targets (27):
- AKT1 (AKT serine/threonine kinase 1): ExTRI2 (2 up, 0 down); PMID 33429148
- ALPP (alkaline phosphatase, placental): ExTRI2; PMID 36951936
- ATM (ATM serine/threonine kinase): ExTRI2; PMID 25312711, 28334900
- ATR (ATR checkpoint kinase): ExTRI2 (3 up, 0 down); PMID 25312711, 26658019, 29133620
- BRCA1 (BRCA1 DNA repair associated): ExTRI2 (7 up, 0 down); PMID 25312711, 24554720, 26658019, 24240700, 31619387
- CCDC137 (coiled-coil domain containing 137): ExTRI2; PMID 36254394
- CD274 (CD274 molecule): ExTRI2; PMID 37164450, 38132164
- CDK13 (cyclin dependent kinase 13): ExTRI2; PMID 34864331
- CDK5 (cyclin dependent kinase 5): ExTRI2 (3 up, 0 down); PMID 24999027
- FANCD2 (FA complementation group D2): ExTRI2 (2 up, 0 down); PMID 25312711, 26658019
- FANCI (FA complementation group I): ExTRI2 (2 up, 0 down); PMID 25312711, 26658019
- FOS (Fos proto-oncogene, AP-1 transcription factor subunit): ExTRI2; PMID 25384976
- GRHL3 (grainyhead like transcription factor 3): ExTRI2; PMID 35325240
- IRS1 (insulin receptor substrate 1): ExTRI2; PMID 36145262
- KLF4 (KLF transcription factor 4): ExTRI2; PMID 35325240
- MAP3K14 (mitogen-activated protein kinase kinase kinase 14): ExTRI2; PMID 30065029
- MCL1 (MCL1 apoptosis regulator, BCL2 family member): ExTRI2; PMID 32691223
- MYC (MYC proto-oncogene, bHLH transcription factor): ExTRI2 (3 up, 0 down); PMID 30422115, 35082399
- OVOL1 (ovo like transcriptional repressor 1): ExTRI2; PMID 35325240
- PARP1 (poly(ADP-ribose) polymerase 1): ExTRI2; PMID 29133620
- PRKDC (protein kinase, DNA-activated, catalytic subunit): ExTRI2; PMID 29133620
- RPL4 (ribosomal protein L4): ExTRI2; PMID 35725272
- SLC12A1 (solute carrier family 12 member 1): ExTRI2; PMID 35581939
- TBK1 (TANK binding kinase 1): ExTRI2 (2 up, 0 down); PMID 37517598
- VEGFA (vascular endothelial growth factor A): ExTRI2; PMID 38186306
- XRCC5 (X-ray repair cross complementing 5): ExTRI2; PMID 29133620
- XRCC6 (X-ray repair cross complementing 6): ExTRI2; PMID 29133620

Repressed targets (3):
- CCNK (cyclin K): ExTRI2 (1 up, 1 down); PMID 37679459, 22012619
- EZH2 (enhancer of zeste 2 polycomb repressive complex 2 subunit): ExTRI2 (0 up, 2 down); PMID 35082399
- IGFBP3 (insulin like growth factor binding protein 3): ExTRI2 (0 up, 3 down); PMID 38186306

Targets with no sign in the literature, given a positive sign by the database's default rules (7):
- BCKDHA (branched chain keto acid dehydrogenase E1 subunit alpha): ExTRI2; PMID 16537916
- CHEK1 (checkpoint kinase 1): ExTRI2; PMID 30819820
- DNAJB6 (DnaJ heat shock protein family (Hsp40) member B6): ExTRI2; PMID 28334900
- LEO1 (LEO1 component of Paf1/RNA polymerase II complex): ExTRI2; PMID 37205756
- MAPK8IP2 (mitogen-activated protein kinase 8 interacting protein 2): ExTRI2; PMID 36357836
- UCA1 (urothelial cancer associated 1): ExTRI2; PMID 32425595
- WNT1 (Wnt family member 1): ExTRI2; PMID 36145262

Regulator: CDK12 (cyclin dependent kinase 12)
